NISCH
Organism: Homo sapiens
Identifier: Q9Y2I1
Protein name: Nischarin

Regulation collected from pathway and interaction resources:
1. Binding partners, no direction known: AR [HPRD, SPIKE; PMID 15028622, 16713569]; ITGA5 [Adhesome, HPRD; PMID 11231431, 12868002, 15028619]; RAB9A [IntAct, Lit-BM-17; PMID 23386062]

Intercellular roles and location: intracellular, intracellular intercellular related, plasma membrane, receptor